Pathway figure: VEGFR-2 signaling pathway and downstream mediators
Paper: Advances in the molecular signaling mechanisms of VEGF/VEGFR2 in fundus neovascularization disease (Review). Huan Shen Li, et al. Exp Ther Med. 2025 Jul;30(1). PMC12150359, F2

Caption: VEGFR-2 signaling pathway and downstream mediators. The VEGFR-2 receptor is activated after binding with VEGF ligands and initiates downstream signaling pathways, including those in the MAPK/ERK, c-Src, PI3K/Akt, Rho and STAT3 pathways. The cellular characteristic affected by each pathway is indicated by arrows. PLC-γ, phospholipase C-γ; eNOS, endothelial nitric oxide synthase
